SynGO synapse annotation of Gabbr1
GO-CAM causal activity model. Organism: Mus musculus.
Rationale: GABAB1-deficient (GABAB1-/-) mice were generated. Using classical electrophysiological techniques together with application of baclofen, a GABA B agonist, authors showed lost of Pre- and Postsynaptic GABAB Responses in GABA B1 -/- mice. This demonstrates that GABAB1 is an essential component of pre- and postsynaptic GABAB receptors.. Experimental description: Horizontal slices containing the hippocampus (300 um thick) were prepared from P12 to P21 mice using standard procedures.
Gene products: Gabbr1

Annotated activities:
1. G protein-coupled neurotransmitter receptor activity, enabled by Gabbr1 [electrophysiology assay, knockout, pharmacological assay: PMID 11498050]
   occurs in: GABA-ergic synapse (part of hippocampal formation) [PMID 11498050]

2. G protein-coupled neurotransmitter receptor activity, enabled by Gabbr1 [electrophysiology assay, knockout, pharmacological assay: PMID 11498050]
   occurs in: Schaffer collateral - CA1 synapse [PMID 11498050]